Astaxanthin biosynthesis: steps and enzymes across species

Class: Carotenoid biosynthesis. Curated in 4 organisms.

Members:
- Beta-carotene ketolase (EC 1.14.99.63), 3 proteins: all-trans-beta-carotene + 2 AH2 + 2 O2 = echinenone + 2 A + 3 H2O; echinenone + 2 AH2 + 2 O2 = canthaxanthin + 2 A + 3 H2O
- Beta-carotene hydroxylase (EC 1.14.15.24), 2 proteins: all-trans-beta-carotene + 4 reduced [2Fe-2S]-[ferredoxin] + 2 O2 + 4 H(+) = all-trans-zeaxanthin + 4 oxidized [2Fe-2S]-[ferredoxin] + 2 H2O
- Zeaxanthin 4-ketolase (EC 1.14.99.64, 1.14.99.63), 1 protein: all-trans-adonixanthin + 2 AH2 + 2 O2 = all-trans-(3S,3'S)-astaxanthin + 2 A + 3 H2O; all-trans-zeaxanthin + 2 AH2 + 2 O2 = all-trans-adonixanthin + 2 A + 3 H2O; echinenone + 2 AH2 + 2 O2 = canthaxanthin + 2 A + 3 H2O; all-trans-beta-carotene + 2 AH2 + 2 O2 = echinenone + 2 A + 3 H2O
- 15-cis-phytoene synthase (EC 2.5.1.32), 1 protein: 2 (2E,6E,10E)-geranylgeranyl diphosphate = 15-cis-phytoene + 2 diphosphate; 2 (2E,6E,10E)-geranylgeranyl diphosphate = (1R,2R,3R)-prephytoene diphosphate + diphosphate; (1R,2R,3R)-prephytoene diphosphate = 15-cis-phytoene + diphosphate
- Phytoene desaturase (lycopene-forming) (EC 1.3.99.31), 1 protein: 15-cis-phytoene + 4 A = all-trans-lycopene + 4 AH2
- Lycopene beta-cyclase (EC 5.5.1.19), 1 protein: a carotenoid psi-end derivative = a carotenoid beta-end derivative; all-trans-lycopene = gamma-carotene; gamma-carotene = all-trans-beta-carotene
